Phosphoserine phosphatase (PSPH, UniProt P78330)

Organism: Homo sapiens
Cofactors: Magnesium
EC: 3.1.3.3

Function
Catalyzes the last step in the biosynthesis of serine from carbohydrates. The reaction mechanism proceeds via the formation of a phosphoryl-enzyme intermediates.

Reactions catalysed
Phosphoserine + Water => L-Serine + Phosphate